Schematic model depicting the putative action of ADPN on a glial cell of the myenteric plexus influencing SMC ion channels
Adiponectin Exerts Peripheral Inhibitory Effects on the Mouse Gastric Smooth Muscle through the AMPK Pathway. Eglantina Idrizaj, et al. Int J Mol Sci. 2020 Dec;21(24):9617. PMC7767160, F9

Schematic model depicting the putative action of ADPN on a glial cell of the myenteric plexus influencing SMC ion channels. ADPN interacts with AdipoR1 located on enteric glial cell membrane activating the AMPK pathway. This in turn promotes NOS activity, which leads to NO production. NO, as a gaseous molecule, spreads to the nearby SMC, ultimately affecting its bioelectric properties. Particularly, K+ channel activation results enhanced (+), whereas the Ca2+ channel activation results decreased (-) by ADPN. However, the modulation of Ca2+ channels may not be due only to NO but can involve further downstream effectors to AMPK (as indicated by the question mark). The blockade of AMPK by dorsomorphin and the inhibition of NO synthesis by L-NNA are also illustrated in the scheme.
